# Itasetron
KEGG drug group DG01240

[Class]
* Gastrointestinal agent
* DG01489  5-HT3-receptor antagonist
* DG01762  Antiemetic

[Members]
* D04642  Itasetron (USAN/INN)
* D09749  Itasetron hydrochloride hydrate (JAN)
